# TICAM1 (TIR domain containing adaptor molecule 1)

Organism: Homo sapiens
Source: CollecTRI2
Regulator class: other regulator or complex
Content: signed links from curated resources and from text mining of abstracts (ExTRI2); counts in brackets are statements of an increase or a decrease

Activated targets (1):
- CCL5 (C-C motif chemokine ligand 5): GOA
